Organism: Mus musculus
Source: miRTarBase
Content: experimentally tested microRNA to target interactions; genes are those of the organism named

Weak evidence from HITS-CLIP, PMID 21258322 (1):
Lars2

Weak evidence from HITS-CLIP, PMID 23142080 (1):
Nfia

Weak evidence from HITS-CLIP, PMID 25083871 (1):
- Eif1ad (eukaryotic translation initiation factor 1A domain containing)

microRNA: mmu-miR-3061-5p
